# Threonyl-tRNA synthetase, cytoplasmic (gene TARS, UniProt Q3ZBV8, BMDBP00386)

Organism: Bos taurus
Type: enzyme
EC: 6.1.1.3
General function: Translation, ribosomal structure and biogenesis
Specific function: Catalyzes the attachment of threonine to tRNA(Thr) in a two-step reaction: threonine is first activated by ATP to form Thr-AMP and then transferred to the acceptor end of tRNA(Thr). Also edits incorrectly charged tRNA(Thr) via its editing domain, at the post-transfer stage.

## Pathways
Protein Synthesis: Threonine (SMP0119410)

## Associated metabolites
L-Threonine